MNXR163271: reaction in the MetaNetX namespace

Reaction: 42 Acetylglucosamine--N-acetylmuramoyl-(tetrapeptide) diphospho-undecaprenol dimer with L-(gly)5-D cross-link strand length 6 (MNXM1092423) [side 1] + 33 (Rbo-P)40-[2-(alphaGlcNac)-Rbo-P]-Gro-P-Gro-P-ManNAc-GlcNAc-PP-undecaprenol (MNXM1092475) [side 2] = 100 Peptidoglycan bound wall teichoic acid (MNXM1092476) [side 1]
Not balanced or not checked. Transport between compartments.
Compounds:
- Acetylglucosamine--N-acetylmuramoyl-(tetrapeptide) diphospho-undecaprenol dimer with L-(gly)5-D cross-link strand length 6 (MNXM1092423; biggM:PG_ST)
- (Rbo-P)40-[2-(alphaGlcNac)-Rbo-P]-Gro-P-Gro-P-ManNAc-GlcNAc-PP-undecaprenol (MNXM1092475; biggM:WTA40r)
- Peptidoglycan bound wall teichoic acid (MNXM1092476; biggM:WTA40rPG)

The same reaction in each source database:
- BiGG WTAPGT2: Peptidoglycan bound wall teichoic acid [w] = 0.42 Acetylglucosamine--N-acetylmuramoyl-(tetrapeptide) diphospho-undecaprenol dimer with L-(gly)5-D cross-link strand length 6 [w] + 0.33 (Rbo-P)40-[2-(alphaGlcNac)-Rbo-P]-Gro-P-Gro-P-ManNAc-GlcNAc-PP-undecaprenol [cytosol]
